GNG10 (guanine nucleotide binding protein (G protein), gamma 10)
Signalling relations curated in SPIKE. Organism: Homo sapiens.

Member of: G-gamma proteins (family)
Upstream: MYC activates (+) GNG10 by transcription regulation. MYC putative target genes [Zeller 2006, PMID 17093053]
Interacts with: GNB1 (IP) [PMID 16189514]